Relations of Homo sapiens TCEAL4 in Comparative Toxicogenomics Database, through Pathway Commons
Gene-to-gene relations here were derived automatically, often by joining two papers through a shared chemical. They need not mean that one gene acts on the other.

TCEAL4 is affected by CGP 52608 [PMID 28238834]; aflatoxin B1 [PMID 27153756]; antimycin A [PMID 33512557]; aristolochic acid A [PMID 33212167]; azoxystrobin [PMID 33512557]; benzo[a]pyrene [PMID 27901495]; beta-naphthoflavone [PMID 32858204]; caffeine [PMID 35688186]; cobalt dichloride [PMID 19320972, 19376846]; copper(II) sulfate [PMID 19549813]; coumarin [PMID 35688186]; cyclosporin A [PMID 20106945, 25562108]; dexamethasone [PMID 25047013]; dicrotophos [PMID 28302478]; doxorubicin [PMID 29803840]; methyl methanesulfonate [PMID 23649840]; picoxystrobin [PMID 33512557]; potassium chromate [PMID 22714537]; potassium dichromate [PMID 23718831]; rotenone [PMID 33512557]; temozolomide [PMID 31758290]; valproic acid [PMID 25979313].
TCEAL4 is in a complex with RORA.